Organism: Pseudomonas aeruginosa PAO1
Location: Cytoplasmic
Specific function: DNA binding

## Gene Ontology
Function: DNA binding

Protein: probable transcriptional regulator (PA2766)